# Dapagliflozin
KEGG compound C22193

Properties
- Formula: C21H25ClO6
- Exact mass: 408.1340
- Mol weight: 408.87

Classification
- Glycosides > C-glycosides

Comment
- Same as: D08897

Cross-references
- PubChem: 405226384
- PDB-CCD: LE6[PDBj]
